MNXR163319: Dagpf182182r

Reaction: Diacylglycerol(plasmodium,C18:2,C18:2) (MNXM1092781) [side 1] = Diacylglycerol(plasmodium,C18:2,C18:2) (MNXM1092781) [side 2]
Mass and charge balanced. Transport between compartments.
Compounds:
- Diacylglycerol(plasmodium,C18:2,C18:2) (MNXM1092781; biggM:dag_pf_18_2_18_2)

The same reaction in each source database:
- BiGG dag_pf_18_2_18_2_tr (Dagpf182182r): Diacylglycerol(plasmodium,C18:2,C18:2) [cytosol] = Diacylglycerol(plasmodium,C18:2,C18:2) [endoplasmic reticulum]
- BiGG dag_pf_18_2_18_2tg (Dagpf182182tg): Diacylglycerol(plasmodium,C18:2,C18:2) [Golgi] = Diacylglycerol(plasmodium,C18:2,C18:2) [cytosol]
